Enzyme: Transferred to 3.4.23.20
EC 3.4.23.7
Class: Hydrolases > Acting on peptide bonds (peptidases) > Aspartic endopeptidases

## Comment
  Transferred entry: Penicillium janthinellum acid proteinase. Now EC 3.4.23.20, penicillopepsin

## History
  EC 3.4.23.7 created 1972, modified 1981, deleted 1978 [transferred to EC 3.4.23.6, deleted 1992]
